1,4-dihydroxy-2-naphthoate biosynthesis in Klebsiella pneumoniae subsp. pneumoniae (strain ATCC 700721 / MGH 78578)

Class: Quinol/quinone metabolism

Sub-pathway: 1,4-dihydroxy-2-naphthoate from chorismate
Step 2 of 7: 2-succinyl-5-enolpyruvyl-6-hydroxy-3-cyclohexene-1-carboxylate synthase, gene menD (KPN78578_26180), UniProt A6TBV8, EC 2.2.1.9
  isochorismate + 2-oxoglutarate + H(+) = 5-enolpyruvoyl-6-hydroxy-2-succinyl-cyclohex-3-ene-1-carboxylate + CO2 [RHEA:25593]
  Cofactors: Mg(2+), Mn(2+), thiamine diphosphate
  Evidence for the pathway: by sequence model
Step 3 of 7: 2-succinyl-6-hydroxy-2,4-cyclohexadiene-1-carboxylate synthase, gene menH (KPN78578_26170), UniProt A6TBV7, EC 4.2.99.20
  5-enolpyruvoyl-6-hydroxy-2-succinyl-cyclohex-3-ene-1-carboxylate = (1R,6R)-6-hydroxy-2-succinyl-cyclohexa-2,4-diene-1-carboxylate + pyruvate [RHEA:25597]
  Evidence for the pathway: by sequence model
Step 4 of 7: o-succinylbenzoate synthase, gene menC (KPN78578_26150), UniProt A6TBV5, EC 4.2.1.113
  (1R,6R)-6-hydroxy-2-succinyl-cyclohexa-2,4-diene-1-carboxylate = 2-succinylbenzoate + H2O [RHEA:10196]
  Cofactors: a divalent metal cation
  Evidence for the pathway: by sequence model
